Quinone Biosynthesis in Staphylococcus aureus subsp. aureus N315
Subsystem of iSB619, a genome-scale metabolic model of Staphylococcus aureus subsp. aureus N315. It holds 2 reactions and 2 genes.

1. Isochorismate synthase (ICHORS), EC 5.4.4.2
   Chorismate <=> Isochorismate  (cytosol)
   Genes: SA_RS05080
   Rhea 18986, 18985; KEGG R01717; MetaNetX MNXR100784

2. O-succinylbenzoate-CoA synthase (SUCBZS), EC 4.2.1.113
   2-Succinyl-6-hydroxy-2,4-cyclohexadiene-1-carboxylate => H2O + O-Succinylbenzoate  (cytosol)
   Genes: SA_RS09080
   Rhea 10196, 10199; KEGG R04031; MetaNetX MNXR108605